M1 Macrophage
Rostock disease maps (immune cells, liver, lysosome). Organism: Homo sapiens.

Reactions and influences:
1. IFNG activates IFNGR (IFNGR1:IFNGR2) [Macrophage] (PMID 22378047)
2. IFNGR (IFNGR1:IFNGR2) [Macrophage] activates STAT1 [Macrophage Nucleus] (PMID 22378047)
3. SOCS3 gene [Macrophage Nucleus] => SOCS3 mRNA [Macrophage Nucleus] (transcription; catalysed by p50:p65 (NFKB1:RELA) [Macrophage Nucleus], STAT1 [Macrophage Nucleus]; PMID 18424750, 25506346)
4. CXCL11 gene [Macrophage Nucleus] => CXCL11 mRNA [Macrophage Nucleus] (transcription; catalysed by p50:p65 (NFKB1:RELA) [Macrophage Nucleus], STAT1 [Macrophage Nucleus]; PMID 17476345)
5. CXCL10 gene [Macrophage Nucleus] => CXCL10 mRNA [Macrophage Nucleus] (transcription; catalysed by p50:p65 (NFKB1:RELA) [Macrophage Nucleus], STAT1 [Macrophage Nucleus]; PMID 17476345)
6. CCL5 gene [Macrophage Nucleus] => CCL5 mRNA [Macrophage Nucleus] (transcription; catalysed by p50:p65 (NFKB1:RELA) [Macrophage Nucleus], STAT1 [Macrophage Nucleus]; PMID 17476345)
7. CXCL9 gene [Macrophage Nucleus] => CXCL9 mRNA [Macrophage Nucleus] (transcription; catalysed by p50:p65 (NFKB1:RELA) [Macrophage Nucleus], STAT1 [Macrophage Nucleus]; PMID 17476345)
8. NOS2 gene [Macrophage Nucleus] => NOS2 mRNA [Macrophage Nucleus] (transcription; catalysed by STAT1 [Macrophage Nucleus], HIF1A [Macrophage Nucleus]; PMID 17476345)
9. STAT1 [Macrophage Nucleus] inhibits STAT6 [Macrophage Nucleus] (PMID 22378047)
10. SOCS3 mRNA [Macrophage Nucleus] => SOCS3 (translation; PMID 22378047)
11. SOCS3 inhibits STAT3 [Macrophage] (PMID 22378047)
12. CXCL11 mRNA [Macrophage Nucleus] => CXCL11 (translation; PMID 17476345)
13. CXCL11 => CXCL11 (transport; PMID 22378047)
14. CXCL10 mRNA [Macrophage Nucleus] => CXCL10 (translation; PMID 17476345)
15. CXCL10 => CXCL10 (transport; PMID 22378047)
16. CCL5 mRNA [Macrophage Nucleus] => CCL5 (translation; PMID 17476345)
17. CCL5 => CCL5 (transport; PMID 22378047)
18. CXCL9 mRNA [Macrophage Nucleus] => CXCL9 (translation; PMID 17476345)
19. CXCL9 => CXCL9 (transport; PMID 22378047)
20. NOS2 mRNA [Macrophage Nucleus] => NOS2 (translation; PMID 17476345)
21. m1 proteins (NOS2:IL23:IL12:TNF:IL1B:IL6:PTGS2:SOCS3:CXCL9:CXCL10:CXCL11:CCL5:IFNB1) {Family} [Macrophage] activates m1 phenotype and behavior [Macrophage] (PMID 22378047)
22. m1 proteins (NOS2:IL23:IL12:TNF:IL1B:IL6:PTGS2:SOCS3:CXCL9:CXCL10:CXCL11:CCL5:IFNB1) {Family} [Macrophage] activates macrophage response [Macrophage] (PMID 22378047)
23. IL23 gene [Macrophage Nucleus] => IL23 mRNA [Macrophage Nucleus] (transcription; catalysed by IRF5 [Macrophage Nucleus]; PMID 30577495, 22025054)
24. IL12 gene [Macrophage Nucleus] => IL12 mRNA [Macrophage Nucleus] (transcription; catalysed by IRF5 [Macrophage Nucleus], p50:p65 (NFKB1:RELA) [Macrophage Nucleus]; PMID 30577495, 22025054)
25. IL23 mRNA [Macrophage Nucleus] => IL23 (translation; PMID 30577495, 22025054)
26. IL23 => IL23 (transport; PMID 30577495)
27. IL12 mRNA [Macrophage Nucleus] => IL12 (translation; PMID 30577495, 22025054)
28. IL12 => IL12 (transport; PMID 30577495)
29. CSF2 activates GM-CSF Receptor (CSF2RA:CSF2RB) [Macrophage] (PMID 22378047)
30. GM-CSF Receptor (CSF2RA:CSF2RB) [Macrophage] activates STAT1 [Macrophage Nucleus] (PMID 22025054)
31. lps + CD14 [Macrophage] => LPS:CD14 [Macrophage] (association; PMID 14519765, 15067760)
32. LPS:CD14 [Macrophage] + TLR4:LY96 [Macrophage] => TLR4:LY96:LPS:CD14 [Macrophage] (association; PMID 14519765, 15067760)
33. TLR4:LY96:LPS:CD14 [Macrophage] + TRAM1 [Macrophage] + TICAM1 [Macrophage] => TLR4:LY96:LPS:CD14:TRAM1:TICAM1 [Macrophage] (association; PMID 14519765, 15067760)
34. TLR4:LY96:LPS:CD14 [Macrophage] + MAL [Macrophage] + MYD88 [Macrophage] => TLR4:LY96:LPS:CD14:MAL:MYD88 [Macrophage] (association; PMID 14519765)
35. TLR4:LY96:LPS:CD14 [Macrophage] inhibits KLF2 [Macrophage] (PMID 22378047)
36. TLR4:LY96:LPS:CD14:TRAM1:TICAM1 [Macrophage] activates TBK1 {active} [Macrophage] (PMID 25636800)
37. IRF3 [Macrophage] => IRF3 {phosphorylated} [Macrophage] (catalysed by TBK1 {active} [Macrophage]; PMID 25636800)
38. IRF3 {phosphorylated} [Macrophage] => 2xIRF3 {phosphorylated, active} [Macrophage] (PMID 25636800)
39. IFNA1 gene [Macrophage Nucleus] => IFNA1 mRNA [Macrophage Nucleus] (transcription; catalysed by 2xIRF3 {phosphorylated, active} [Macrophage], p50:p65 (NFKB1:RELA) [Macrophage Nucleus]; NF-κB is a key transcription factor of M1 macrophages and is required for induction of a large number of inflammatory genes, including those encoding TNF-α, IL-1β, IL-6, IL-12p40 and cyclooxygenase-2; PMID 23640482)
40. IFNB1 gene [Macrophage Nucleus] => IFNB1 mRNA [Macrophage Nucleus] (transcription; catalysed by 2xIRF3 {phosphorylated, active} [Macrophage]; PMID 23640482)
41. IFNA1 mRNA [Macrophage Nucleus] => IFNB1 (translation; PMID 22378047)
42. IFNB1 => IFNB1 (transport; PMID 23640482)
43. IFNB1 activates IFN alpha/beta receptor (IFNAR1:IFNAR2) [Macrophage] (PMID 22378047)
44. IFN alpha/beta receptor (IFNAR1:IFNAR2) [Macrophage] activates STAT1 [Macrophage Nucleus] (PMID 22378047)
45. IFNB1 mRNA [Macrophage Nucleus] => IFNB1 (translation; PMID 22378047)
46. TLR4:LY96:LPS:CD14:MAL:MYD88 [Macrophage] + IRAK1 + IRAK2 + IRAK4 => IRAK1:IRAK2:IRAK4:TLR4:LY96:LPS:CD14:MAL:MYD88 [Macrophage] (association; PMID 18304834)
47. IRAK1:IRAK2:IRAK4:TLR4:LY96:LPS:CD14:MAL:MYD88 [Macrophage] => irak (IRAK1:IRAK2:IRAK4) {active} [Macrophage] + TLR4:LY96:LPS:CD14:MAL:MYD88 [Macrophage] (dissociation; PMID 12609980)
48. irak (IRAK1:IRAK2:IRAK4) {active} [Macrophage] activates TRAF6 {active} [Macrophage] (PMID 12609980)
49. TRAF6 {active} [Macrophage] activates MAP3K7 {active} [Macrophage] (PMID 11983155)
50. MAP3K7 {active} [Macrophage] activates ikk complex (IKBKG:IKBKB:CHUK) {active} [Macrophage] (PMID 11983155)
51. nfkb complex (NFKB1:RELA:NFKBIA) [Macrophage] => NFKBIA [Macrophage] + p50:p65 (NFKB1:RELA) [Macrophage] (dissociation; catalysed by ikk complex (IKBKG:IKBKB:CHUK) {active} [Macrophage]; In the classical NF-κB signaling pathway, the activated IKK complex, predominantly acting through IKKβ in an IKKγ-dependent manner, catalyzes the phosphorylation of IκBs (at sites equivalent to Ser32 and Ser36 of IκBα), polyubiquitination (at sites equivalent to Lys21 and Lys22 of IκBα) and subsequent degradation by the 26S proteasome. The released NF-κB dimers (in this pathway, most commonly the p50–RelA dimer) translocate to the nucleus, bind DNA and activate gene transcription.; PMID 15145317, 11983155)
52. p50:p65 (NFKB1:RELA) [Macrophage] => p50:p65 (NFKB1:RELA) [Macrophage Nucleus] (transport; PMID 15145317)
53. PTGS2 gene [Macrophage Nucleus] => PTGS2 mRNA [Macrophage Nucleus] (transcription; catalysed by p50:p65 (NFKB1:RELA) [Macrophage Nucleus])
54. IL6 gene [Macrophage Nucleus] => IL6 mRNA [Macrophage Nucleus] (transcription; catalysed by p50:p65 (NFKB1:RELA) [Macrophage Nucleus]; PMID 25506346)
55. IL1B gene [Macrophage Nucleus] => IL1B mRNA [Macrophage Nucleus] (transcription; catalysed by p50:p65 (NFKB1:RELA) [Macrophage Nucleus]; PMID 20457564)
56. TNF gene [Macrophage Nucleus] => TNF mRNA [Macrophage Nucleus] (transcription; catalysed by p50:p65 (NFKB1:RELA) [Macrophage Nucleus]; PMID 22378047)
57. p50:p65 (NFKB1:RELA) [Macrophage Nucleus] activates HIF1A [Macrophage Nucleus] (PMID 22378047)
58. PTGS2 mRNA [Macrophage Nucleus] => PTGS2 (translation)
59. IL6 mRNA [Macrophage Nucleus] => IL6 (translation; PMID 25506346)
60. IL6 => IL6 (transport; PMID 19029990)
61. IL1B mRNA [Macrophage Nucleus] => IL1B (translation; PMID 20457564)
62. IL1B => IL1B (transport; PMID 19029990)
63. TNF mRNA [Macrophage Nucleus] => TNF (translation; PMID 22378047)
64. TNF => TNF (transport; PMID 30577495)
65. KLF2 [Macrophage] inhibits p50:p65 (NFKB1:RELA) [Macrophage] (PMID 22378047)

Genes: NOS2, TNF, IL1B, IL6, PTGS2, SOCS3, IFNGR1, IFNGR2, IFNAR1, IFNAR2, CD14, TLR4, LY96, IKBKG, IKBKB, CHUK, TRAM1, TICAM1, NFKB1, RELA, NFKBIA, MAL, MYD88, IRAK1, IRAK2, IRAK4, CSF2RA, CSF2RB, CXCL9, CXCL10, CXCL11, CCL5, IFNB1, IFNG, IFNA1, IRF3, TBK1, TRAF6, MAP3K7, IRF5, CSF2, STAT1, STAT3, STAT6, KLF2, HIF1A

Small molecules and drugs: LPS, lps

Outcomes and processes: macrophage response, m1 phenotype and behavior